RARRES2, retinoic acid receptor responder (tazarotene induced) 2 (Macaca mulatta)

Lipid-related gene in the LIPID MAPS Proteome Database (LMP014753). Gene ID 704993. UniProt H9H322.

Alternate names: retinoic acid receptor responder protein 2;
Map Location: chromosome:3
GO process: brown fat cell differentiation (IEA); embryonic digestive tract development (IEA); inflammatory response (IEA); in utero embryonic development (IEA); positive regulation of fat cell differentiation (IEA); positive regulation of glucose import in response to insulin stimulus (IEA); positive regulation of macrophage chemotaxis (IEA); positive regulation of protein phosphorylation (IEA); regulation of lipid catabolic process (IEA); retinoid metabolic process (IEA)
GO component: extracellular matrix (IEA); extracellular vesicular exosome (IEA)
Domains: Retinoic acid receptor responder protein 2